Reaction: sn-glycerol-3-phosphate phosphohydrolase
KEGG reaction R00841

Equation
sn-Glycerol 3-phosphate + H2O <=> Glycerol + Orthophosphate

Compounds
* H2O (C00001, H2O)
* Orthophosphate (C00009, H3PO4)
* sn-Glycerol 3-phosphate (C00093, C3H9O6P)
* Glycerol (C00116, C3H8O3)

Substrate-product pairs
* sn-Glycerol 3-phosphate / Glycerol (RC00017)

Pathways
* Glycerolipid metabolism (map00561)
* Metabolic pathways (map01100)
* Biosynthesis of secondary metabolites (map01110)

Enzymes
* glycerol-1-phosphatase (EC 3.1.3.21)

Orthologs
* glycerol-1-phosphatase (GPP, K06116): budding yeast GPP2, GPP1
* glycerol-1-phosphatase (K06117)
* (DL)-glycerol-3-phosphatase (GPP, K24189): Arabidopsis GPP1, GS1

Cross-references
* RHEA: 66375
